SynGO synapse annotation of LRRTM2
Organism: Homo sapiens
Type: Gene Ontology causal activity model
Rationale: The authors express HRP-fused recombinant LRRTM2 and observe stainging of the synaptic cleft. LRRTM2 is a postsynaptic TM adhesion protein that is known to be able to induce presynaptic differentiation of GLUTergic synapses. The postsynaptic localization is not resolved in these figures (difficult for epitopes/proteins in/around the synaptic cleft) but known from other literature (seen f.i. ticket #545 that shows expression in the postsynapse). This aspect is implicitly acknowledged by the authors since the study uses HPR-tagging of postsynaptic proteins to separate Glut from GABA synapses (Fig.1A). Experimental description: - "Dissociated Rat Neuron Culture" - The species of the overexpressed proteins is not stated. The authors were contacted for additional information (dd. 23/2/2018, [e-mail address]). Author replied: "the genes are: SLITRK3 human LRRTM1: human LRRTM2: human NLGN2A: rat best wishes, Ken Loh Postdoctoral Associate Friedman Lab (formerly Ting lab)"
Gene products: LRRTM2

Annotated activities:
1. activity of LRRTM2 [PMID 27565350]
   occurs in: postsynaptic specialization membrane (part of GABA-ergic synapse (part of cerebral cortex)) [PMID 27565350]